Regulon: TnrA regulon
Species: Anoxybacillus flavithermus WK1
Database: RegPrecise 3
Biological process: Nitrogen assimilation
Effector: NrgB, ammonium uptake protein; NrgA, ammonium uptake protein; Feedback-inhibited GlnA, glutamine synthetase
Regulator family: MerR
Regulator locus tag: Aflv_1544
Regulog: TnrA - Bacillales
Regulator type: Transcription factor
Regulation mode: repressor (activator)
Size: 27 genes in 10 operons
Method: comparative genomics reconstruction; positions are relative to the first gene's start codon

Regulated operons:
Operon glnR-glnA
  Sites: TGTGATAAAATGTAACG at -82 (score 4.7); TGACATATAAGTTAACA at -59 (score 4.3)
  glnR (Aflv_1508): Transcriptional regulator of nitrogen excess response, MerR family
  glnA (Aflv_1507): Glutamine synthetase type I (EC 6.3.1.2)
Operon ilvB-ilvH-ilvC-leuA-leuB-leuC-leuD
  Site: GGTAAAAGTATATTACA at 2 (score 4)
  ilvB (Aflv_0591): Acetolactate synthase large subunit (EC 2.2.1.6)
  ilvH (Aflv_0592): Acetolactate synthase small subunit (EC 2.2.1.6)
  ilvC (Aflv_0593): Ketol-acid reductoisomerase (EC 1.1.1.86)
  leuA (Aflv_0594): 2-isopropylmalate synthase (EC 2.3.3.13)
  leuB (Aflv_0595): 3-isopropylmalate dehydrogenase (EC 1.1.1.85)
  leuC (Aflv_0596): 3-isopropylmalate dehydratase large subunit (EC 4.2.1.33)
  leuD (Aflv_0597): 3-isopropylmalate dehydratase small subunit (EC 4.2.1.33)
Operon ilvD
  Sites: TGTCATTTTATTTTAAA at -19 (score 4.1); TGTTACAATGTTTAACA at 1 (score 4.3)
  ilvD (Aflv_1238): Dihydroxy-acid dehydratase (EC 4.2.1.9)
Operon nrgA-Aflv_1333-dpo3
  Sites: TGTCATGAAAAATAACA at -112 (score 4.6); TGTAATATATTATAACC at -49 (score 4.8); TGTTATAAAAAATGACA at -27 (score 5)
  nrgA (Aflv_1332): Ammonium transporter
  Aflv_1333: Predicted nucleotidyltransferase DUF294 family
  dpo3 (Aflv_1334): DNA polymerase III, epsilon subunit
Operon gsiA-gsiC-gsiD
  Site: TGAAATATATTATTTCA at -33 (score 4.4)
  gsiA (Aflv_0358): Glutathione import ATP-binding protein
  gsiC (Aflv_0359): Glutathione transport system permease
  gsiD (Aflv_0360): Glutathione transport system permease
Operon dppE-oppB-oppC-oppD-oppF
  Sites: TGTGAACAAACCTCACA at -127 (score 4); TGTTAGAAAATTTAAAA at -99 (score 4.6)
  dppE (Aflv_2133): Oligopeptide ABC transporter (oligopeptide-binding protein)
  oppB (Aflv_2132): Oligopeptide ABC transporter (permease)
  oppC (Aflv_2131): Oligopeptide ABC transporter (permease)
  oppD (Aflv_2130): Oligopeptide ABC transporter (ATP-binding protein)
  oppF (Aflv_2129): Oligopeptide ABC transporter (ATP-binding protein)
Operon thyB-dfrA
  Site: TGTCATAATAAATGACA at -43 (score 5)
  thyB (Aflv_1455): Thymidylate synthase (EC 2.1.1.45)
  dfrA (Aflv_1454): Dihydrofolate reductase (EC 1.5.1.3)
Operon tnrA
  Sites: TGTTACTTTTTATAACA at -113 (score 4.9); TGTTACTTTTTATAACA at -82 (score 4.9); TGTTATAAAATATGACA at -27 (score 5.4)
  tnrA (Aflv_1544): Transcriptional regulator of nitrogen assimilation, MerR family
Operon Aflv_1545-ykzB
  Sites: TGTCATATTTTATAACA at -172 (score 5.4); TGTTATAAAAAGTAACA at -117 (score 4.9); TGTTATAAAAAGTAACA at -86 (score 4.9)
  Aflv_1545: Hypothetical protein
  ykzB (Aflv_1546): Hypothetical protein
Operon glnA2
  Site: TGTGAGGTAATGTAACA at -16 (score 4.9)
  glnA2 (Aflv_1403): Glutamine synthetase type I (EC 6.3.1.2)
